# Oligosaccharyltransferase complex (Stt3A variant)

Organism: Homo sapiens
Source: CORUM
Purification: cosedimentation in solution; ion exchange chromatography
Reference: PMID 12887896

Oligosaccharyltransferase (OST) is an integral membrane protein that catalyzes N-linked glycosylation of nascent proteins in the lumen of the endoplasmic reticulum. Genomes of most multicellular eukaryotes encode two homologs of Stt3p and mammals express two homologs of Ost3p. Tissue and cell type-specific differences in expression of the Stt3p homologs suggest that the enzymatic properties of oligosaccharyltransferase are regulated in eukaryotes to respond to alterations in glycoprotein flux through the secretory pathway and may contribute to tissue-specific glycan heterogeneity. Iag2 appears to be weakly associated with the OST complex and dissociates from the other subunits at various stages during enzyme purification.

Subunits (6):
- RPN2 (ribophorin II): Dolichyl-diphosphooligosaccharide--protein glycosyltransferase subunit 2
- RPN1 (ribophorin I): Dolichyl-diphosphooligosaccharide--protein glycosyltransferase subunit 1
- MAGT1 (magnesium transporter 1): Dolichyl-diphosphooligosaccharide--protein glycosyltransferase subunit MAGT1
- STT3A (STT3 oligosaccharyltransferase complex catalytic subunit A): Dolichyl-diphosphooligosaccharide--protein glycosyltransferase subunit STT3A
- DDOST (dolichyl-diphosphooligosaccharide--protein glycosyltransferase non-catalytic subunit): Dolichyl-diphosphooligosaccharide--protein glycosyltransferase 48 kDa subunit
- DAD1 (defender against cell death 1): Dolichyl-diphosphooligosaccharide--protein glycosyltransferase subunit DAD1

Synonyms: OST complex
Functions: endoplasmic reticulum; protein N-linked glycosylation
